Regulated entity: Anamorsin-NDOR1 complex
Type: complex
Organism: Homo sapiens
Identifier: SIGNOR-C717
Members: CIAPIN1, NDOR1

Curated causal relations that act on it:
- CIAPIN1 (Anamorsin) is a component of Anamorsin-NDOR1 complex (complex).
  Evidence (PMID 23596212; Homo sapiens): In the cytosolic iron-sulfur protein assembly machinery, two human key proteins--NADPH-dependent diflavin oxidoreductase 1 (Ndor1) and anamorsin--form a stable complex in vivo that was proposed to provide electrons for assembling cytosolic iron-sulfur cluster proteins.
- NDOR1 (NADPH-dependent diflavin oxidoreductase 1) is a component of Anamorsin-NDOR1 complex (complex).
  Evidence (PMID 23596212; Homo sapiens): In the cytosolic iron-sulfur protein assembly machinery, two human key proteins--NADPH-dependent diflavin oxidoreductase 1 (Ndor1) and anamorsin--form a stable complex in vivo that was proposed to provide electrons for assembling cytosolic iron-sulfur cluster proteins.